Pentose phosphate pathway in Bacillus velezensis (strain DSM 23117 / BGSC 10A6 / LMG 26770 / FZB42) (Bacillus amyloliquefaciens subsp. plantarum)

Class: Carbohydrate degradation

Sub-pathway: D-glyceraldehyde 3-phosphate and beta-D-fructose 6-phosphate from D-ribose 5-phosphate and D-xylulose 5-phosphate (non-oxidative stage)
Step 2 of 3: Transaldolase, gene tal (RBAM_034270), UniProt A7Z9T0, EC 2.2.1.2
  D-sedoheptulose 7-phosphate + D-glyceraldehyde 3-phosphate = D-erythrose 4-phosphate + beta-D-fructose 6-phosphate [RHEA:17053]
  Location: Cytoplasm
  Evidence for the pathway: by sequence model
